# Cob(I)yrinic acid a,c-diamide adenosyltransferase, mitochondrial (gene MMAB, UniProt Q58D49, BMDBP00537)

Organism: Bos taurus
Type: enzyme
EC: 2.5.1.-
General function: Involved in ATP binding
Specific function: Adenosyltransferase involved in intracellular vitamin B12 metabolism. Generates adenosylcobalamin (AdoCbl) and directly delivers the cofactor to MUT in a transfer taht is stimulated by ATP-binding to MMAB and gated by MMAA.

## Associated metabolites
Adenosyl cobyrinic acid a,c diamide; Cobinamide; Adenosyl cobinamide; Cob(I)yrinate a,c diamide

## Pathways
Adenosylcobalamin biosynthesis; Adenosylcobalamin from cob(II)yrinate a,c-diamide: step 2/7; Cofactor biosynthesis